Caption: Schematic overview of the CRISPR-Cas9 complex and its mechanism of action in presence of target DNA. a Compartments of CRISPR-Cas9 complex bound to the target double-stranded DNA and sgRNA. Watson–Crick base pairing between target DNA and sgRNA leads Cas9 to the site of reaction. DNA DSB occurs at three nucleotides upstream of PAM motif (brown) by incorporation of HNH and RuvC domains. b Non-homologous end joining (NHEJ) repairing pathway and some of its consequences. NHEJ introduces indels (insertion/deletion) among target DNA and results in frameshift or loss of function inducement. c homology-directed repair (HDR) pathway and some of its after-effects. In presence of a donor template, which is flanked by sequences complement to target DNA, the reaction directs toward the HDR pathway, leading to precise insertion or edition
Paper: CRISPR-Cas, a robust gene-editing technology in the era of modern cancer immunotherapy. Seyed Mohammad Miri, et al. Cancer Cell Int. 2020;20:456. PMC7493839, Fig. 2
Pathway figure: The CRISPR-Cas9 complex and its mechanism of action in presence of target DNA
